Organism: Homo sapiens
Source: CollecTRI2
Regulator class: candidate transcription cofactor
Content: signed links from curated resources and from text mining of abstracts (ExTRI2); counts in brackets are statements of an increase or a decrease

Activated targets (52):
- ACAN (aggrecan): ExTRI2; PMID 26911458
- ACTA1 (actin alpha 1, skeletal muscle): ExTRI2; PMID 18192325
- ALPP (alkaline phosphatase, placental): ExTRI2; PMID 31031140
- ARG1 (arginase 1): ExTRI2; PMID 29249556
- ATF2 (activating transcription factor 2): ExTRI2 (2 up, 0 down); PMID 9207191, 15356147, 9235954, 9029150
- CAV1 (caveolin 1): ExTRI2; PMID 16051704
- CCL2 (C-C motif chemokine ligand 2): ExTRI2; PMID 25066918
- CREB1 (cAMP responsive element binding protein 1): ExTRI2; PMID 26870802
- CRYAB (crystallin alpha B): ExTRI2; PMID 21777656
- CSF2 (colony stimulating factor 2): ExTRI2; PMID 26911458
- CSK (C-terminal Src kinase): ExTRI2; PMID 10782990
- CXCL10 (C-X-C motif chemokine ligand 10): ExTRI2; PMID 15578697
- DDIT3 (DNA damage inducible transcript 3): ExTRI2; PMID 10782990
- DLL4 (delta like canonical Notch ligand 4): ExTRI2; PMID 26870802
- DUX4 (double homeobox 4): ExTRI2 (2 up, 0 down); PMID 31189728
- EGR1 (early growth response 1): ExTRI2 (2 up, 0 down); PMID 15640148, 10782990
- ERCC1 (ERCC excision repair 1, endonuclease non-catalytic subunit): ExTRI2; PMID 22415779
- FOSL1 (FOS like 1, AP-1 transcription factor subunit): ExTRI2; PMID 10782990
- HBA1 (hemoglobin subunit alpha 1): SIGNOR (2 up, 0 down); PMID 20162623
- HBB (hemoglobin subunit beta): SIGNOR (2 up, 0 down); PMID 20162623
- HMOX1 (heme oxygenase 1): ExTRI2; PMID 15833736
- HSPB1 (heat shock protein family B (small) member 1): ExTRI2 (3 up, 0 down); PMID 10207622, 23435415, 11448946
- HTT (huntingtin): ExTRI2 (2 up, 0 down); PMID 31928144, 29134957
- IFNG (interferon gamma): ExTRI2; PMID 26911458
- IL10 (interleukin 10): ExTRI2 (2 up, 0 down); PMID 20378550, 11162833
- IL12B (interleukin 12B): GOA; PMID 25754930
- INS (insulin): ExTRI2 (4 up, 0 down); PMID 9873045, 10585868
- JUN (Jun proto-oncogene, AP-1 transcription factor subunit): ExTRI2; PMID 10782990
- LCN2 (lipocalin 2): ExTRI2; PMID 29803740
- LGALS9 (galectin 9): GOA; PMID 25754930
- MAPKAPK2 (MAPK activated protein kinase 2): ExTRI2 (2 up, 0 down); PMID 14724572, 21955425, 9207191, 8774846
- MCL1 (MCL1 apoptosis regulator, BCL2 family member): ExTRI2; PMID 25275312
- MRC1 (mannose receptor C-type 1): ExTRI2; PMID 29249556
- NOS2 (nitric oxide synthase 2): ExTRI2; PMID 14522818
- NOTCH1 (notch receptor 1): ExTRI2; PMID 26870802
- NPPB (natriuretic peptide B): ExTRI2 (2 up, 0 down); PMID 21354263
- PDX1 (pancreatic and duodenal homeobox 1): ExTRI2; PMID 9252422
- PDYN (prodynorphin): ExTRI2 (2 up, 0 down); PMID 28327597
- PLAU (plasminogen activator, urokinase): ExTRI2; PMID 10766865
- PLAUR (plasminogen activator, urokinase receptor): ExTRI2; PMID 10766865
- PTGS2 (prostaglandin-endoperoxide synthase 2): ExTRI2 (3 up, 1 down); PMID 23639288, 12746433, 20134354
- RPS6KA5 (ribosomal protein S6 kinase A5): ExTRI2 (3 up, 0 down); PMID 9687510
- RUNX2 (RUNX family transcription factor 2): ExTRI2; PMID 37525479
- SLC2A4 (solute carrier family 2 member 4): ExTRI2; PMID 15947002
- SLC5A5 (solute carrier family 5 member 5): ExTRI2; PMID 22157753
- SPRR1B (small proline rich protein 1B): ExTRI2; PMID 20042643
- STIM1 (stromal interaction molecule 1): ExTRI2; PMID 23625915
- TGFBR2 (transforming growth factor beta receptor 2): ExTRI2; PMID 17107667
- TNF (tumor necrosis factor): ExTRI2; PMID 15356147
- TNFSF10 (TNF superfamily member 10): ExTRI2; PMID 14648593
- TP53 (tumor protein p53): ExTRI2; PMID 27229883
- VDR (vitamin D receptor): ExTRI2; PMID 12475989

Repressed targets (7):
- E2F1 (E2F transcription factor 1): ExTRI2; PMID 16116476
- MAPK14 (mitogen-activated protein kinase 14): ExTRI2; PMID 20162623
- CLDN4 (claudin 4): ExTRI2; PMID 19605737
- MMP1 (matrix metallopeptidase 1): ExTRI2 (0 up, 2 down); PMID 12624781, 11284732
- HBZ (hemoglobin subunit zeta): ExTRI2 (2 up, 2 down); PMID 20162623
- PTPA (protein phosphatase 2 phosphatase activator): ExTRI2; PMID 31913266
- CCND1 (cyclin D1): ExTRI2; PMID 10952989

Targets with no sign in the literature, given a positive sign by the database's default rules (12):
- AGER (advanced glycosylation end-product specific receptor): ExTRI2; PMID 23333461
- CDC42 (cell division cycle 42): ExTRI2; PMID 14724572
- DKK1 (dickkopf Wnt signaling pathway inhibitor 1): ExTRI2; PMID 26913608
- ELAVL1 (ELAV like RNA binding protein 1): ExTRI2; PMID 31928144
- ELK1 (ETS transcription factor ELK1): ExTRI2; PMID 9029150
- ELK4 (ETS transcription factor ELK4): ExTRI2; PMID 9029150
- MAPK12 (mitogen-activated protein kinase 12): ExTRI2; PMID 22046431
- MAPKAPK3 (MAPK activated protein kinase 3): ExTRI2; PMID 8774846
- MAPKAPK5 (MAPK activated protein kinase 5): ExTRI2; PMID 9628874, 12808055
- MBP (myelin basic protein): ExTRI2; PMID 9207191
- PLAT (plasminogen activator, tissue type): ExTRI2; PMID 21174002
- SERPINE1 (serpin family E member 1): ExTRI2; PMID 21174002

Regulator: MAPK11 (mitogen-activated protein kinase 11)
